# Tokoronin
KEGG compound C08916

Properties:
  Formula: C32H52O9
  Exact mass: 580.3611
  Mol weight: 580.75

Classification:
  Phytochemical compounds > Terpenoids > Steroids > Spirostan

Cross-references:
  CAS: 27530-69-4
  PubChem: 11108
  ChEBI: 9612
  KNApSAcK: C00003595
  J-GLOBAL: J2.552.642B
